Regulon: CodY regulon
Species: Oceanobacillus iheyensis HTE831
Database: RegPrecise 3
Biological process: Amino acid metabolism
Effector: Guanosine triphosphate; Branched-chain amino acids
Regulator family: CodY
Regulator locus tag: OB1551
Regulog: CodY - Bacillales
Regulator type: Transcription factor
Size: 50 genes in 25 operons
Method: comparative genomics reconstruction; positions are relative to the first gene's start codon

Regulated operons:
- ilvB-ilvH-ilvC-leuA-leuB-leuC-leuD-tdcB. Site: AATAATTAAAAAACT at -508 (score 4.1). Genes: ilvB (OB2623): Acetolactate synthase large subunit (EC 2.2.1.6); ilvH (OB2622): Acetolactate synthase small subunit (EC 2.2.1.6); ilvC (OB2621): Ketol-acid reductoisomerase (EC 1.1.1.86); leuA (OB2620): 2-isopropylmalate synthase (EC 2.3.3.13); leuB (OB2619): 3-isopropylmalate dehydrogenase (EC 1.1.1.85); leuC (OB2618): 3-isopropylmalate dehydratase large subunit (EC 4.2.1.33); leuD (OB2617): 3-isopropylmalate dehydratase small subunit (EC 4.2.1.33); tdcB (OB2616): Threonine dehydratase (EC 4.3.1.19).
- gltO. Site: AATTTTCTGAAAAAA at -36 (score 4.9). Genes: gltO (OB0021): Proton/sodium-glutamate symport protein.
- argG-argH. Site: AATAATCAGAAAAAA at -101 (score 4.4). Genes: argG (OB3129): Argininosuccinate synthase (EC 6.3.4.5); argH (OB3128): Argininosuccinate lyase (EC 4.3.2.1).
- appD-appF-appA. Site: AATTTTCAGTATATT at -58 (score 4.8). Genes: appD (OB2453): Oligopeptide transport ATP-binding protein (TC 3.A.1.5.1); appF (OB2452): Oligopeptide transport ATP-binding protein (TC 3.A.1.5.1); appA (OB2451): Oligopeptide-binding ABC transporter, periplasmic substrate-binding component (TC 3.A.1.5.2).
- yocS. Site: TATTATCAGATTATT at -56 (score 4.4). Genes: yocS (OB0994): Sodium-dependent transporter.
- glnB-amt. Site: AATTTTCTAAAAACA at -113 (score 4.6). Genes: glnB (OB1212): Nitrogen regulatory protein P-II; amt (OB1211): Ammonium transporter.
- gldA. Site: AATAGTATGATAATT at -264 (score 4.4). Genes: gldA (OB3328): Glycerol dehydrogenase (EC 1.1.1.6).
- lcfA. Site: AAAATTCAAAAAATA at -67 (score 4.4). Genes: lcfA (OB2122): Long-chain-fatty-acid--CoA ligase (EC 6.2.1.3).
- citZ-icd-mdh. Site: AAATATTAAAAAATT at -222 (score 4.3). Genes: citZ (OB2168): Citrate synthase (si) (EC 2.3.3.1); icd (OB2167): Isocitrate dehydrogenase [NADP] (EC 1.1.1.42); mdh (OB2166): Malate dehydrogenase (EC 1.1.1.37).
- glnH-glnP-glnQ. Site: ATTTTTCTGAAATAT at -108 (score 4.4). Genes: glnH (OB1004): Glutamine ABC transporter, periplasmic glutamine-binding protein (TC 3.A.1.3.2); glnP (OB1005): Glutamine transport system permease protein GlnP (TC 3.A.1.3.2); glnQ (OB1006): Glutamine transport ATP-binding protein GlnQ (TC 3.A.1.3.2).
- ndk. Site: ATTTTTAAGAAAATT at -66 (score 4.8). Genes: ndk (OB1787): Nucleoside diphosphate kinase (EC 2.7.4.6).
- dppC-dppB-oppD-oppF. Site: TATTTTTACAAAATT at -112 (score 4.5). Genes: dppC (OB3067): Oligopeptide ABC transporter permease; dppB (OB3068): Dipeptide transport system permease protein DppB (TC 3.A.1.5.2); oppD (OB3069): Oligopeptide transport ATP-binding protein OppD (TC 3.A.1.5.1); oppF (OB3070): Oligopeptide transport ATP-binding protein OppF (TC 3.A.1.5.1).
- metA. Site: AATTTTTAGATAAAA at -89 (score 4.4). Genes: metA (OB0438): Homoserine O-succinyltransferase (EC 2.3.1.46).
- comK. Site: TTTATTCTAAAAATT at -94 (score 4.5). Genes: comK (OB1177): Competence transcription factor.
- sspO. Site: AATATTCTGTTAATT at -227 (score 4.5). Genes: sspO (OB0266): Small, acid-soluble spore protein O.
- dppA-dppB-dppC-dppD-dppE. Sites: AATATTCAGATTAAT at -96 (score 4.5); AATTAATAGAAAATT at -41 (score 4.5). Genes: dppA (OB2971): D-aminopeptidase (EC 3.4.11.-); dppB (OB2970): Dipeptide transport system permease protein DppB (TC 3.A.1.5.2); dppC (OB2969): Dipeptide transport system permease protein DppC (TC 3.A.1.5.2); dppD (OB2968): Dipeptide transport ATP-binding protein DppD (TC 3.A.1.5.2); dppE (OB2967): Dipeptide-binding ABC transporter, periplasmic substrate-binding component (TC 3.A.1.5.2).
- lutR. Site: ATTTTTTTGAAAATT at -121 (score 5). Genes: lutR (OB2606): Transcriptional regulator of L-lactate utilization, GntR family.
- acuA-acuB-acuC. Site: AAATTTCAAAAAATA at -85 (score 4.6). Genes: acuA (OB2221): Acetyltransferase AcuA, acetyl-CoA synthetase inhibitor; acuB (OB2222): Component of the acetoin degradation regulation pathway; acuC (OB2223): NAD-independent protein deacetylase AcuC.
- glpQ. Site: AATATAATGAAAATT at -40 (score 4.5). Genes: glpQ (OB2833): Glycerophosphoryl diester phosphodiesterase, periplasmic (EC 3.1.4.46).
- oppA2. Site: AATTGAAAGAAAATT at -122 (score 4.4). Genes: oppA2 (OB0463): Oligopeptide ABC transporter, periplasmic oligopeptide-binding protein OppA (TC 3.A.1.5.1).
- oppA2. Sites: AATTTTCGGAATATT at -186 (score 4.8); AATTTTTTAAAAAAT at -87 (score 4.7); ATTTTTTAAAAAATA at -86 (score 4.5). Genes: oppA2 (OB3071): Oligopeptide ABC transporter, periplasmic oligopeptide-binding protein OppA (TC 3.A.1.5.1).
- gltA-gltB. Site: AAATTTCAAAAAATA at -202 (score 4.6). Genes: gltA (OB3099): Glutamate synthase [NADPH] large chain (EC 1.4.1.13); gltB (OB3098): Glutamate synthase [NADPH] small chain (EC 1.4.1.13).
- gltZ. Site: AATTGTTAGAATAAT at -49 (score 4.5). Genes: gltZ (OB2303): Proton/glutamate symport protein @ Sodium/glutamate symport protein.
- ytcI. Site: TATAATCAGAATATT at -96 (score 4.5). Genes: ytcI (OB2643): Acyl-coenzyme A synthetases/AMP-(fatty) acid ligases.
- yhaA. Site: AATTATATGAATAAT at -58 (score 4.3). Genes: yhaA (OB1157): N-acyl-L-amino acid amidohydrolase (EC 3.5.1.14).
